# topotecan
Type: chemical
Organism: Homo sapiens
Identifier: CHEBI:63632

Targets:
topotecan (chemical) down-regulates the activity of TOP1 by chemical inhibition. PMID 11166732
topotecan (chemical) down-regulates the activity of TOP1MT by chemical inhibition. PMID 11166732